DNA polymerase iota (gene POLI, UniProt Q6R3M4, HMDBP14194); also called Rad30 homolog B

Organism: Mus musculus
EC: 2.7.7.7
Specific function: Error-prone DNA polymerase specifically involved in DNA repair (PubMed:15026325, PubMed:16357261). Plays an important role in translesion synthesis, where the normal high-fidelity DNA polymerases cannot proceed and DNA synthesis stalls (PubMed:15026325, PubMed:16357261). Favors Hoogsteen base-pairing in the active site. Inserts the correct base with high-fidelity opposite an adenosine template (By similarity). Exhibits low fidelity and efficiency opposite a thymidine template, where it will preferentially insert guanosine (By similarity). May play a role in hypermutation of immunogobulin genes (By similarity). Forms a Schiff base with 5'-deoxyribose phosphate at abasic sites, but may not have lyase activity (By similarity).
Domains: IMS (PF00817), IMS_C (PF11799), IMS_HHH (PF11798)

Reactions:
Deoxynucleoside triphosphate + DNA(n) = Pyrophosphate + DNA(n + 1) (experimental data)

Pathways:
Fanconi anemia pathway (map03460)

Associated metabolites:
Schiff base

Gene Ontology:
Biological process: cellular response to UV-C; translesion synthesis; DNA replication
Cellular component: cytoplasmic ribonucleoprotein granule; nuclear speck
Molecular function: DNA-directed DNA polymerase activity; damaged DNA binding; metal ion binding

References:
PMID 15489334, PMID 10458907, PMID 15026325, PMID 14657033, PMID 16357261